EFR3A (EFR3 homolog A (S. cerevisiae))
Signalling relations curated in SPIKE. Organism: Homo sapiens.

- Interacts with: TSC22D1 (IP) [PMID 17353931]